MNXR158389: Fucosylgalactoside 3-Alpha-Galactosyltransferase

Reaction: Fuc-alpha1->2Gal-beta1->3GlcNAc-beta1->3Gal-beta1->4Glc-beta1-1'Cer + UDP-alpha-D-galactose = UDP + Type IB glycolipid
Not balanced or not checked.
Compounds:
- Fuc-alpha1->2Gal-beta1->3GlcNAc-beta1->3Gal-beta1->4Glc-beta1-1'Cer (MNXM1089016; biggM:M02195), C51H89N2O27*, charge 0, SMILES [*]C(=O)N[C@@H](CO[C@@H]1O[C@H](CO)[C@@H](O[C@@H]2O[C@H](CO)[C@H](O[C@@H]3O[C@H](CO)[C@@H](O)[C@H](O[C@@H]4O[C@H](CO)[C@H](O)[C@H](O)[C@H]4O[C@@H]4O[C@@H](C)[C@@H](O)[C@@H](O)[C@@H]4O)[C@H]3NC(C)=O)[C@H](O)[C@H]2O)[C@H](O)[C@H]1O)[C@H](O)/C=C/CCCCCCCCCCCCC
- UDP-alpha-D-galactose (MNXM1104754; chebi:66914), C15H22N2O17P2, charge -2, SMILES O=C1C=CN([C@@H]2O[C@H](COP(=O)([O-])OP(=O)([O-])O[C@H]3O[C@H](CO)[C@H](O)[C@H](O)[C@H]3O)[C@@H](O)[C@H]2O)C(=O)N1
- UDP (MNXM1102128; chebi:58223), C9H11N2O12P2, charge -3, SMILES O=C1C=CN([C@@H]2O[C@H](COP(=O)([O-])OP(=O)([O-])[O-])[C@@H](O)[C@H]2O)C(=O)N1
- Type IB glycolipid (MNXM163600; biggM:galfucgalacglcgalgluside_hs), C57H99N2O32*, charge 0, SMILES [*]C(=O)N[C@@H](CO[C@@H]1O[C@H](CO)[C@@H](O[C@@H]2O[C@H](CO)[C@H](O)[C@H](O[C@@H]3O[C@H](CO)[C@@H](O)[C@H](O[C@@H]4O[C@H](CO)[C@H](O)[C@H](O[C@H]5O[C@H](CO)[C@H](O)[C@H](O)[C@H]5O)[C@H]4O[C@@H]4O[C@@H](C)[C@@H](O)[C@@H](O)[C@@H]4O)[C@H]3NC(C)=O)[C@H]2O)[C@H](O)[C@H]1O)[C@H](O)/C=C/CCCCCCCCCCCCC

The same reaction in each source database:
- BiGG HMR_0868 (Fucosylgalactoside 3-Alpha-Galactosyltransferase): H+ + UDP C9H11N2O12P2 + Type IB glycolipid = UDPgalactose + Fuc-alpha1->2Gal-beta1->3GlcNAc-beta1->3Gal-beta1->4Glc-beta1-1'Cer
